# Pik3r6-Pik3cg complex

Organism: Mus musculus
Source: CORUM
Purification: affinity chromatography technologies
Reference: PMID 15797027

Binding of PI3Kgamma p84 (regulatory subunit) to PI3Kgamma p110(catalytic subunit)) substantially increases the ability of G(beta)(gamma) to stimulate phosphatidylinositol (3,4,5)-trisphosphate (PtdIns(3,4,5)P(3)) production both in vitro and in vivo.

Subunits (2):
- Pik3cg (phosphatidylinositol-4,5-bisphosphate 3-kinase catalytic subunit gamma): Phosphatidylinositol 4,5-bisphosphate 3-kinase catalytic subunit gamma isoform
- Pik3r6 (phosphoinositide-3-kinase regulatory subunit 6): Phosphoinositide 3-kinase regulatory subunit 6

Functions: phosphatidylinositol 3-kinase signaling
